A compound

## Properties
- Formula: C10H11NO5
- Exact mass: 225.0637
- Mol weight: 225.198

## Reactions
- 4-Amino-4-deoxychorismate <=> this compound (R12491, EC 5.4.99.67)
- this compound + NAD+ <=> 3-(4-Aminophenyl)pyruvate + NADH + CO2 + H+ (R12523, EC 1.3.1.121)

This compound is 4-Amino-4-deoxyprephenate.
KEGG compound C22210

## Cross-references
- PubChem: 405226401
